Ortholog: EIN3-binding F-box protein
KEGG ortholog K14515
Symbol: EBF1_2

## Pathways
MAPK signaling pathway - plant (map04016)
Plant hormone signal transduction (map04075)

## Functional classification
KEGG Orthology (KO) > Brite Hierarchies > Protein families: genetic information processing > Ubiquitin system
Ubiquitin system > Ubiquitin ligases (E3) > Multi subunit type E3 > SCF complex > Target recognizing subunit (F-box)

## Genes in model organisms
Arabidopsis thaliana (thale cress): EBF1, EBF2
Oryza sativa japonica (Japanese rice): 4328647, 4341476

## References
Potuschak T et al. EIN3-dependent regulation of plant ethylene hormone signaling by two arabidopsis F box proteins: EBF1 and EBF2. Cell 115:679-89 (2003) doi:10.1016/S0092-8674(03)00968-1
